Organism: Bos taurus
Type: enzyme
General function: Involved in ATPase binding
Specific function: Ubiquitin-like modifier involved in intra-Golgi traffic. Modulates intra-Golgi transport through coupling between NSF activity and SNAREs activation. It first stimulates the ATPase activity of NSF which in turn stimulates the association with GOSR1 (By similarity). Involved in autophagy. Plays a role in mitophagy which contributes to regulate mitochondrial quantity and quality by eliminating the mitochondria to a basal level to fulfill cellular energy requirements and preventing excess ROS production. Whereas LC3s are involved in elongation of the phagophore membrane, the GABARAP/GATE-16 subfamily is essential for a later stage in autophagosome maturation (By similarity).

Associated metabolites
Gamma-Aminobutyric acid

Protein: Gamma-aminobutyric acid receptor-associated protein-like 2 (gene GABARAPL2, UniProt P60519, BMDBP00950)